MNXR120589: 1-acylglycerol-3-phosphate O-acyltransferase

Reaction: tetradecanoyl-CoA (MNXM1104283) + 1-hexadecanoyl-sn-glycero-3-phosphate (MNXM732965) = 1-hexadecanoyl-2-tetradecanoyl-sn-glycero-3-phosphate (MNXM66466) + CoA (MNXM727276)
Mass and charge balanced.
Compounds:
- tetradecanoyl-CoA (MNXM1104283; chebi:57385), C35H58N7O17P3S, charge -4, SMILES CCCCCCCCCCCCCC(=O)SCCNC(=O)CCNC(=O)[C@H](O)C(C)(C)COP(=O)([O-])OP(=O)([O-])OC[C@H]1O[C@@H](N2C=NC3=C2N=CN=C3N)[C@H](O)[C@@H]1OP(=O)([O-])[O-]
- 1-hexadecanoyl-sn-glycero-3-phosphate (MNXM732965; chebi:57518), C19H37O7P, charge -2, SMILES CCCCCCCCCCCCCCCC(=O)OC[C@@H](O)COP(=O)([O-])[O-]
- 1-hexadecanoyl-2-tetradecanoyl-sn-glycero-3-phosphate (MNXM66466; chebi:72858), C33H63O8P, charge -2, SMILES CCCCCCCCCCCCCCCC(=O)OC[C@H](COP(=O)([O-])[O-])OC(=O)CCCCCCCCCCCCC
- CoA (MNXM727276; chebi:57287), C21H32N7O16P3S, charge -4, SMILES CC(C)(COP(=O)([O-])OP(=O)([O-])OC[C@H]1O[C@@H](N2C=NC3=C2N=CN=C3N)[C@H](O)[C@@H]1OP(=O)([O-])[O-])[C@@H](O)C(=O)NCCC(=O)NCCS
EC numbers: 2.3.1.51 (1-acylglycerol-3-phosphate O-acyltransferase)

The same reaction in each source database:
- MetaCyc RXN-17023: myristoyl-CoA + 1-palmitoyl-sn-glycerol 3-phosphate => 1-palmitoyl-2-myristoyl phosphatidate + coenzyme A
- Rhea 35899: 1-hexadecanoyl-sn-glycero-3-phosphate + tetradecanoyl-CoA = 1-hexadecanoyl-2-tetradecanoyl-sn-glycero-3-phosphate + CoA
- ModelSEED rxn42202: Myristoyl-CoA + 1-Palmitoylglycerol 3-phosphate = CoA + 1-palmitoyl-2-myristoyl phosphatidate
